Relations of Homo sapiens IARS1 in Comparative Toxicogenomics Database, through Pathway Commons
This database curates links between chemicals and genes. Its gene-to-gene pairs are inferred by rule, often only because both genes are linked to the same chemical, so the cited papers may not show a direct effect.

IARS1 has its expression controlled by FGF2 [PMID 37664457].
IARS1 has its state changed by ABCB1 [PMID 25728017, 28903495]; ALAD [PMID 16341691, 19515364, 20510440, 28903495, 30025905, 30081045]; ALDH2 [PMID 28212632, 28903495]; AQP7 [PMID 11972053, 32406909]; AQP9 [PMID 11972053, 19341753, 32406909]; AS3MT [PMID 28537708, 32406909]; BACH1 [PMID 28903495, 36096218]; CTSL [PMID 23968587, 32406909]; GCLM [PMID 25728017, 28903495]; GSTO1 [PMID 16930657, 32406909]; GSTT1 [PMID 25728017, 28903495]; HECTD4 [PMID 28212632, 28903495]; MT2A [PMID 22005883, 28903495]; MYL2 [PMID 28212632, 28903495]; OGA; PNP [PMID 12928150, 19248796, 32406909]; SLC11A2 [PMID 25483413, 28903495]; SLC4A7 [PMID 17687451, 28903495]; SLCO1B1 [PMID 16479312, 32406909]; STIM1 [PMID 24953315, 28903495]; TRPC1 [PMID 24953315, 28903495]; VDR [PMID 19515364, 20692022, 23433214, 28903495].
IARS1 is affected by 1-chloro-2,4-dinitrobenzene; 1-nitropyrene [PMID 19041380]; 17beta-estradiol [PMID 31614463, 32622090]; 2,3,7,8-tetrachlorodibenzodioxine [PMID 20106945, 23238561]; Arsenic Trioxide [PMID 19128835, 20458559]; CGP 52608 [PMID 28238834]; Delta(9)-tetrahydrocannabinol [PMID 18454173]; FR900359 [PMID 37730182]; L-ascorbic acid [PMID 19197388]; N-methyl-4-phenylpyridinium [PMID 24810058, 28801915]; Resveratrol [PMID 23557933]; Rosiglitazone [PMID 25572481]; Selenium [PMID 19244175]; Vitamin E [PMID 19244175]; acetylsalicylic acid [PMID 11906190]; acrylamide [PMID 32763439]; aflatoxin B1 [PMID 27153756]; all-trans-retinoic acid [PMID 33167477]; aristolochic acid A [PMID 33212167]; arsenite(3-) [PMID 23974009, 32406909]; benzo[a]pyrene [PMID 30157460]; bisphenol A [PMID 25181051, 29275510, 30816183, 30903817, 31601247, 32145629 and 3 more]; bisphenol F [PMID 34186270]; cadmium dichloride [PMID 25596134, 26472689, 33453195]; chloroacetaldehyde [PMID 25596134].
IARS1 is affected by cidofovir anhydrous [PMID 25596134]; cisplatin [PMID 25596134]; clodronic acid [PMID 25596134]; cobalt dichloride [PMID 19320972]; cyclosporin A [PMID 20106945, 25562108, 25596134, 27989131]; dioxygen [PMID 25596134]; enzyme inhibitor [PMID 23301498]; fenofibrate [PMID 25596134]; fulvestrant [PMID 31601247]; ibuprofen [PMID 25596134]; ifosfamide [PMID 25596134]; ivermectin [PMID 32959892]; lead(0) [PMID 28903495]; menadione [PMID 20044591]; methyl methanesulfonate [PMID 23649840]; methylparaben [PMID 31745603]; paracetamol [PMID 29067470]; perfluorononanoic acid [PMID 32588087]; quercetin [PMID 21632981]; ribonucleotide; sodium arsenite [PMID 28595984, 34032870]; sunitinib [PMID 31533062]; tunicamycin [PMID 29453283]; urethane [PMID 28818685]; valproic acid [PMID 29154799].
IARS1 is in a complex with G3BP1; RORA.